Pathway: peptidoglycan biosynthesis
Organism: Sinorhizobium fredii (strain NBRC 101917 / NGR234)

Class: Cell wall biogenesis

Member: D-alanine--D-alanine ligase, gene ddl (NGR_c21040), UniProt C3MEM6, EC 6.3.2.4
  2 D-alanine + ATP = D-alanyl-D-alanine + ADP + phosphate + H(+) [RHEA:11224]
  Cofactors: Mg(2+), Mn(2+)
  Location: Cytoplasm
  Function: Cell wall formation.
  Evidence for the pathway: by sequence model
Member: Phospho-N-acetylmuramoyl-pentapeptide-transferase, gene mraY (NGR_c21100), UniProt C3MEN2, EC 2.7.8.13
  UDP-N-acetyl-alpha-D-muramoyl-L-alanyl-gamma-D-glutamyl-meso-2,6-diaminopimeloyl-D-alanyl-D-alanine + di-trans,octa-cis-undecaprenyl phosphate = di-trans,octa-cis-undecaprenyl diphospho-N-acetyl-alpha-D-muramoyl-L-alanyl-D-glutamyl-meso-2,6-diaminopimeloyl-D-alanyl-D-alanine + UMP [RHEA:28386]
  Cofactors: Mg(2+)
  Location: Cell inner membrane; Multi-pass membrane protein
  Evidence for the pathway: by sequence model
Member: UDP-N-acetylglucosamine 1-carboxyvinyltransferase, gene murA (NGR_c02220), UniProt C3MFX0, EC 2.5.1.7
  phosphoenolpyruvate + UDP-N-acetyl-alpha-D-glucosamine = UDP-N-acetyl-3-O-(1-carboxyvinyl)-alpha-D-glucosamine + phosphate [RHEA:18681]
  Location: Cytoplasm
  Function: Cell wall formation. Adds enolpyruvyl to UDP-N-acetylglucosamine.
  Evidence for the pathway: by sequence model
Member: UDP-N-acetylenolpyruvoylglucosamine reductase, gene murB (NGR_c21050), UniProt C3MEM7, EC 1.3.1.98
  UDP-N-acetyl-alpha-D-muramate + NADP(+) = UDP-N-acetyl-3-O-(1-carboxyvinyl)-alpha-D-glucosamine + NADPH + H(+) [RHEA:12248]
  Cofactors: FAD
  Location: Cytoplasm
  Function: Cell wall formation.
  Evidence for the pathway: by sequence model
Member: UDP-N-acetylmuramate--L-alanine ligase, gene murC (NGR_c21060), UniProt C3MEM8, EC 6.3.2.8
  UDP-N-acetyl-alpha-D-muramate + L-alanine + ATP = UDP-N-acetyl-alpha-D-muramoyl-L-alanine + ADP + phosphate + H(+) [RHEA:23372]
  Location: Cytoplasm
  Evidence for the pathway: by sequence model
Member: UDP-N-acetylglucosamine--N-acetylmuramyl-(pentapeptide) pyrophosphoryl-undecaprenol N-acetylglucosamine transferase, gene murG (NGR_c21070), UniProt C3MEM9, EC 2.4.1.227
  di-trans,octa-cis-undecaprenyl diphospho-N-acetyl-alpha-D-muramoyl-L-alanyl-D-glutamyl-meso-2,6-diaminopimeloyl-D-alanyl-D-alanine + UDP-N-acetyl-alpha-D-glucosamine = di-trans,octa-cis-undecaprenyl diphospho-[N-acetyl-alpha-D-glucosaminyl-(1->4)]-N-acetyl-alpha-D-muramoyl-L-alanyl-D-glutamyl-meso-2,6-diaminopimeloyl-D-alanyl-D-alanine + UDP + H(+) [RHEA:31227]
  Location: Cell inner membrane; Peripheral membrane protein; Cytoplasmic side
  Function: Cell wall formation. Catalyzes the transfer of a GlcNAc subunit on undecaprenyl-pyrophosphoryl-MurNAc-pentapeptide (lipid intermediate I) to form undecaprenyl-pyrophosphoryl-MurNAc-(pentapeptide)GlcNAc (lipid intermediate II).
  Evidence for the pathway: by sequence model
Member: Glutamate racemase, gene murI (NGR_c16410), UniProt C3MD87, EC 5.1.1.3
  L-glutamate = D-glutamate [RHEA:12813]
  Function: Provides the (R)-glutamate required for cell wall biosynthesis.
  Evidence for the pathway: by sequence model
